# Difenoxin (USAN/INN)
KEGG drug D03809

Properties
Formula: C28H28N2O2
Exact mass: 424.2151
Mol weight: 424.53

Efficacy
Antidiarrheal, Antiperistaltic, Opioid receptor agonist

Targets
OPRM1

Pathways of the targets
Neuroactive ligand-receptor interaction (hsa04080)

Class
Neuropsychiatric agent
DG01564  Opioid receptor agonist
DG01563  mu-Opioid receptor agonist

Classification
Anatomical Therapeutic Chemical (ATC) classification > A ALIMENTARY TRACT AND METABOLISM > A07 ANTIDIARRHEALS, INTESTINAL ANTIINFLAMMATORY/ANTIINFECTIVE AGENTS > A07D ANTIPROPULSIVES > A07DA Antipropulsives > A07DA04 Difenoxin
Drug groups > Neuropsychiatric agent > DG01564  Opioid receptor agonist > DG01563  mu-Opioid receptor agonist > DG03054  Difenoxin
Target-based classification of drugs > G Protein-coupled receptors > Rhodopsin family > Opioid > OPRM1
Narcotics and psychotropics in Japan [br08308.html] > Narcotics by Cabinet Order Article 1 (163 substances)

Comment
Component of Motofen (TN)
Same as: C07871
ATC code: A07DA04
Chemical structure group: DG03054

Cross-references
CAS: 28782-42-5
PubChem: 17397897
LigandBox: D03809
NIKKAJI: J21.376D
